# TRPV3
Organism: Homo sapiens
Identifier: Q8NET8
Protein name: Transient receptor potential cation channel subfamily V member 3

Regulation collected from pathway and interaction resources:
EGFR (Epidermal growth factor receptor) activates TRPV3 [TRIP; PMID 20403327]
MAPK3 (Mitogen-activated protein kinase 3) activates TRPV3 [PhosphoSite, SIGNOR; PMID 29084846]
Phosphorylation at Thr264 by MAPK3 [PhosphoSite, SIGNOR; PMID 29084846]

Intercellular roles and location: intracellular, ion channel, peripheral, plasma membrane, receptor, transmembrane, transporter